A drug

Properties
- Formula: C10H12FN3O4. H2O
- Exact mass: 275.0917
- Mol weight: 275.23

Efficacy
- Antineoplastic, Antimetabolite

Targets
- RRM1

Pathways of the targets
- Purine metabolism (hsa00230)
- Pyrimidine metabolism (hsa00240)

Interactions
- Drug interaction

Class
- Antineoplastic
- DG02018  Antimetabolite
- DG01958  Nucleic acid derivative, antineoplastic
- DG01439  Arabinofuranosyl type antineoplastic

The drug described above: Tezacitabine (USAN)
KEGG drug D06100
Also called: Tezacitabine monohydrate

Classification
- Drug groups > Antineoplastic > DG02018  Antimetabolite > DG01958  Nucleic acid derivative, antineoplastic > DG01439  Arabinofuranosyl type antineoplastic
- Target-based classification of drugs > Enzymes > Oxidoreductases (EC1) > Ribonucleoside-diphosphate reductase > RRM1

Cross-references
- CAS: 171176-43-5
- PubChem: 47207758
- LigandBox: D06100
